Organism: Mus musculus
Source: PhosphoSitePlus regulatory sites

Modified sites with a known effect (2):
- T183 phosphorylation: AGTSFMMtPYVVTRY | domain Pkinase | function: protein degradation; acetylation; molecular association, regulation; enzymatic activity, induced | process: cell cycle regulation; carcinogenesis, induced; carcinogenesis, inhibited; cell growth, inhibited; apoptosis, induced; cell motility, induced; cell motility, inhibited; transcription, induced; signaling pathway regulation; transcription, altered; cell growth, induced; apoptosis, inhibited; transcription, inhibited | protein binding: p300 (induced); GSK3B (induced); CTNNB1 (induced); PCAF (induced) | PMID 18032450; 18952597; 21887248; 26306048; 34914791; 34962918; 35370650; 35637461; 36070687; 36310322
- Y185 phosphorylation: TSFMMTPyVVTRYYR | domain Pkinase | function: protein degradation; acetylation; molecular association, regulation; enzymatic activity, induced | process: cell cycle regulation; carcinogenesis, induced; carcinogenesis, inhibited; cell growth, inhibited; apoptosis, induced; cell motility, induced; cell motility, inhibited; transcription, induced; signaling pathway regulation; transcription, altered; cell growth, induced; apoptosis, inhibited; transcription, inhibited | protein binding: p300 (induced); GSK3B (induced); CTNNB1 (induced); PCAF (induced) | PMID 18032450; 18952597; 21887248; 26306048; 34914791; 34962918; 35370650; 35637461; 36070687; 36310322

Protein: Mapk8 (mitogen-activated protein kinase 8)
Protein type: EC 2.7.11.24; KINASE; Kinase, protein; Protein kinase, CMGC; Protein kinase, Ser/Thr (non-receptor)
UniProt: Q91Y86
